# Focal adhesion - Homo sapiens (human)
KEGG pathway hsa04510
Organism: Homo sapiens (human) (Eukaryotes > Animals > Mammals > Primates)
Class: Cellular Processes > Cellular community - eukaryotes

Cell-matrix adhesions play essential roles in important biological processes including cell motility, cell proliferation, cell differentiation, regulation of gene expression and cell survival. At the cell-extracellular matrix contact points, specialized structures are formed and termed focal adhesions, where bundles of actin filaments are anchored to transmembrane receptors of the integrin family through a multi-molecular complex of junctional plaque proteins. Some of the constituents of focal adhesions participate in the structural link between membrane receptors and the actin cytoskeleton, while others are signalling molecules, including different protein kinases and phosphatases, their substrates, and various adapter proteins. Integrin signaling is dependent upon the non-receptor tyrosine kinase activities of the FAK and src proteins as well as the adaptor protein functions of FAK, src and Shc to initiate downstream signaling events. These signalling events culminate in reorganization of the actin cytoskeleton; a prerequisite for changes in cell shape and motility, and gene expression. Similar morphological alterations and modulation of gene expression are initiated by the binding of growth factors to their respective receptors, emphasizing the considerable crosstalk between adhesion- and growth factor-mediated signalling.

[Interactions and regulation]
LAMC3 group (LAMC3, CHAD, COL1A1, COL1A2, COL2A1, COL4A1, COL4A2, COL4A3, COL4A4, COL4A5, COL4A6, COL6A1, COL6A2, COL6A3, COL9A1, COL9A2, COL9A3, COMP, COL6A6, LAMB4, FN1, COL6A5, LAMA1, TNC, IBSP, LAMA2, LAMA3, LAMA4, LAMA5, LAMB1, LAMB2, LAMB3, LAMC1, LAMC2, RELN, TNN, SPP1, THBS1, THBS2, THBS3, THBS4, TNR, TNXB, VTN, VWF) activates the complex of ITGB1 group (ITGB1, ITGB3, ITGB4, ITGB5, ITGB6, ITGB7, ITGB8) + ITGA11 group (ITGA11, ITGA6, ITGA1, ITGA2, ITGA2B, ITGA3, ITGA4, ITGA5, ITGA7, ITGA9, ITGAV, ITGA10, ITGA8).
FLNA/FLNB/FLNC binds the complex of ITGB1 group + ITGA11 group.
ZYX binds ACTN4/ACTN1 and ACTB/ACTG1.
ACTN4/ACTN1 binds the complex of ITGB1 group + ITGA11 group.
VASP binds the complex of ITGB1 group + ITGA11 group and ACTB/ACTG1.
EMP2 binds ITGB1 group.
ITGB1 group binds CAV1/CAV2/CAV3 and PRKCA/PRKCB/PRKCG.
ITGB1 group activates SRC and PTK2.
CAV1/CAV2/CAV3 activates FYN.
FYN activates SHC2 group (SHC2, SHC4, SHC3, SHC1) by phosphorylation.
SHC2 group activates GRB2.
GRB2 activates SOS1/SOS2.
SOS1/SOS2 activates HRAS.
HRAS activates PIK3CA group (PIK3CA, PIK3CB, PIK3CD, PIK3R1, PIK3R2, PIK3R3) and RAF1.
PIK3CA group is linked to ILK, PDPK1, AKT3/AKT1/AKT2 and VAV3/VAV1/VAV2 via Phosphatidylinositol-3,4,5-trisphosphate.
PDPK1 phosphorylates AKT3/AKT1/AKT2.
AKT3/AKT1/AKT2 inhibits GSK3B by phosphorylation.
GSK3B inhibits CTNNB1 by phosphorylation.
CTNNB1 induces expression of CCND1/CCND2/CCND3.
ILK binds PXN.
ILK phosphorylates AKT3/AKT1/AKT2.
PXN binds the complex of ITGB1 group + ITGA11 group, VCL and PARVB/PARVA/PARVG.
PXN acts indirectly on ACTB/ACTG1.
PARVB/PARVA/PARVG binds the complex of ITGB1 group + ITGA11 group, ILK and ACTB/ACTG1.
VCL binds ACTN4/ACTN1, TLN1/TLN2 and ACTB/ACTG1.
TLN1/TLN2 binds the complex of ITGB1 group + ITGA11 group.
VAV3/VAV1/VAV2 activates RAC1/RAC2/RAC3.
RAC1/RAC2/RAC3 activates PAK4 group (PAK4, PAK1, PAK2, PAK3, PAK6, PAK5, BUB1B-PAK6).
RAC1/RAC2/RAC3 acts indirectly on MAPK8/MAPK9/MAPK10 (phosphorylation).
RAC1/RAC2/RAC3 indirectly activates ACTB/ACTG1.
PAK4 group phosphorylates RAF1 and MAP2K1.
PAK4 group inhibits MYLK4 group (MYLK4, MYLK, MYLK2, MYLK3) by phosphorylation.
MYLK4 group activates MYL12B group (MYL12B, MYL9, MYL12A, MYL11, MYL2, MYL5, MYL7, MYL10) by phosphorylation.
MYL12B group activates ACTB/ACTG1.
RAF1 phosphorylates MAP2K1.
RAF1 inhibits BAD by phosphorylation.
MAP2K1 phosphorylates MAPK1/MAPK3.
MAP2K1 inhibits BAD by phosphorylation.
MAPK1/MAPK3 phosphorylates ELK1 and BCL2.
ELK1 induces expression of CCND1/CCND2/CCND3 and BIRC2/BIRC3/XIAP.
MAPK8/MAPK9/MAPK10 phosphorylates JUN.
JUN induces expression of CCND1/CCND2/CCND3.
PRKCA/PRKCB/PRKCG activates PTK2 by phosphorylation.
PTK2 activates PIK3CA group and GRB2.
PTK2 phosphorylates SRC, RASGRF1 and BCAR1.
PTK2 activates SHC2 group and PXN by phosphorylation.
PTK2 acts indirectly on CAPN2.
RASGRF1 activates RHOA.
RHOA activates DIAPH1, ROCK1/ROCK2 and PIP5K1C/PIP5K1A/PIP5K1B.
ROCK1/ROCK2 phosphorylates MYL12B group.
ROCK1/ROCK2 inhibits PPP1R12A group (PPP1R12A, PPP1R12B, PPP1R12C, PPP1CA, PPP1CB, PPP1CC) by phosphorylation.
PPP1R12A group inhibits MYL12B group by dephosphorylation.
DIAPH1 acts indirectly on ACTB/ACTG1.
PIP5K1C/PIP5K1A/PIP5K1B is linked to VCL and ACTB/ACTG1 via 1-Phosphatidyl-D-myo-inositol 4,5-bisphosphate.
SRC phosphorylates ARHGAP35/ARHGAP5.
ARHGAP35/ARHGAP5 inhibits RHOA.
CAPN2 inhibits TLN1/TLN2.
BCAR1 activates CRK/CRKL.
CRK/CRKL activates DOCK1, RAPGEF1 and PXN.
RAPGEF1 activates RAP1A/RAP1B.
RAP1A/RAP1B activates MAPK8/MAPK9/MAPK10 and BRAF.
BRAF phosphorylates MAP2K1.
DOCK1 activates RAC1/RAC2/RAC3.
PTEN inhibits PTK2 by dephosphorylation.
PTEN inhibits Phosphatidylinositol-3,4,5-trisphosphate by dephosphorylation.
Phosphatidylinositol-3,4,5-trisphosphate activates ILK, PDPK1 and AKT3/AKT1/AKT2.
CDC42 activates PAK4 group.
CDC42 indirectly activates ACTB/ACTG1 and RAC1/RAC2/RAC3.
EGF group (EGF, VEGFD, HGF, IGF1, PDGFA, PDGFB, PGF, PDGFC, VEGFA, VEGFB, VEGFC, PDGFD) activates EGFR group (EGFR, ERBB2, FLT1, FLT4, IGF1R, KDR, MET, PDGFRA, PDGFRB).
EGFR group activates SHC2 group, PTK2 and PIK3CA group.
EMP1 binds EGFR group.

[Genes]
AKT3 (10000): AKT serine/threonine kinase 3 [K04456; EC 2.7.11.1]
PAK4 (10298): p21 (RAC1) activated kinase 4 [K05734; EC 2.7.11.1]
LAMC3 (10319): laminin subunit gamma 3 [K06247]
MYL12B (103910): myosin light chain 12B [K12757]
MYL9 (10398): myosin light chain 9 [K12755]
VAV3 (10451): vav guanine nucleotide exchange factor 3 [K05730]
MYL12A (10627): myosin light chain 12A [K12757]
BUB1B-PAK6 (106821730): BUB1B-PAK6 readthrough [K05735; EC 2.7.11.1]
CHAD (1101): chondroadherin [K06248]
P3R3URF-PIK3R3 (110117499): P3R3URF-PIK3R3 readthrough [K02649]
COL1A1 (1277): collagen type I alpha 1 chain [K06236]
COL1A2 (1278): collagen type I alpha 2 chain [K06236]
COL2A1 (1280): collagen type II alpha 1 chain [K06236, K19719]
COL4A1 (1282): collagen type IV alpha 1 chain [K06237]
COL4A2 (1284): collagen type IV alpha 2 chain [K06237]
COL4A3 (1285): collagen type IV alpha 3 chain [K06237]
COL4A4 (1286): collagen type IV alpha 4 chain [K06237]
COL4A5 (1287): collagen type IV alpha 5 chain [K06237]
COL4A6 (1288): collagen type IV alpha 6 chain [K06237]
COL6A1 (1291): collagen type VI alpha 1 chain [K06238]
COL6A2 (1292): collagen type VI alpha 2 chain [K06238]
COL6A3 (1293): collagen type VI alpha 3 chain [K06238]
COL9A1 (1297): collagen type IX alpha 1 chain [K08131]
COL9A2 (1298): collagen type IX alpha 2 chain [K08131]
COL9A3 (1299): collagen type IX alpha 3 chain [K08131]
COMP (1311): cartilage oligomeric matrix protein [K04659]
COL6A6 (131873): collagen type VI alpha 6 chain [K06238]
CRK (1398): CRK proto-oncogene, adaptor protein [K04438]
CRKL (1399): CRK like proto-oncogene, adaptor protein [K04438]
CTNNB1 (1499): catenin beta 1 [K02105]
DIAPH1 (1729): diaphanous related formin 1 [K05740]
DOCK1 (1793): dedicator of cytokinesis 1 [K13708]
EGF (1950): epidermal growth factor [K04357]
EGFR (1956): epidermal growth factor receptor [K04361; EC 2.7.10.1]
ELK1 (2002): ETS transcription factor ELK1 [K04375]
EMP1 (2012): epithelial membrane protein 1 [K26255]
EMP2 (2013): epithelial membrane protein 2 [K26256]
ERBB2 (2064): erb-b2 receptor tyrosine kinase 2 [K05083; EC 2.7.10.1]
AKT1 (207): AKT serine/threonine kinase 1 [K04456; EC 2.7.11.1]
AKT2 (208): AKT serine/threonine kinase 2 [K04456; EC 2.7.11.1]
VEGFD (2277): vascular endothelial growth factor D [K05449]
LAMB4 (22798): laminin subunit beta 4 [K06245]
ITGA11 (22801): integrin subunit alpha 11 [K06587]
FLNA (2316): filamin A [K04437]
FLNB (2317): filamin B [K04437, K27392]
FLT1 (2321): fms related receptor tyrosine kinase 1 [K05096; EC 2.7.10.1]
FLT4 (2324): fms related receptor tyrosine kinase 4 [K05097; EC 2.7.10.1]
FN1 (2335): fibronectin 1 [K05717]
PIP5K1C (23396): phosphatidylinositol-4-phosphate 5-kinase type 1 gamma [K00889; EC 2.7.1.68]
FYN (2534): FYN proto-oncogene, Src family tyrosine kinase [K05703; EC 2.7.10.2]
COL6A5 (256076): collagen type VI alpha 5 chain [K06238]
SHC2 (25759): SHC adaptor protein 2 [K06279, K17447]
LAMA1 (284217): laminin subunit alpha 1 [K05637]
GRB2 (2885): growth factor receptor bound protein 2 [K04364]
RAPGEF1 (2889): Rap guanine nucleotide exchange factor 1 [K06277]
ARHGAP35 (2909): Rho GTPase activating protein 35 [K05732]
GSK3B (2932): glycogen synthase kinase 3 beta [K03083; EC 2.7.11.26]
PARVB (29780): parvin beta [K06275]
MYL11 (29895): myosin light chain 11 [K12758]
HGF (3082): hepatocyte growth factor [K05460]
HRAS (3265): HRas proto-oncogene, GTPase [K02833]
BIRC2 (329): baculoviral IAP repeat containing 2 [K16060]
BIRC3 (330): baculoviral IAP repeat containing 3 [K16060]
XIAP (331): X-linked inhibitor of apoptosis [K04725; EC 2.3.2.27]
TNC (3371): tenascin C [K06252]
IBSP (3381): integrin binding sialoprotein [K06253]
MYLK4 (340156): myosin light chain kinase family member 4 [K00907; EC 2.7.11.18]
IGF1 (3479): insulin like growth factor 1 [K05459]
IGF1R (3480): insulin like growth factor 1 receptor [K05087; EC 2.7.10.1]
ILK (3611): integrin linked kinase [K06272; EC 2.7.11.1]
ITGA6 (3655): integrin subunit alpha 6 [K06485]
ITGA1 (3672): integrin subunit alpha 1 [K06480]
ITGA2 (3673): integrin subunit alpha 2 [K06481]
ITGA2B (3674): integrin subunit alpha 2b [K06476]
ITGA3 (3675): integrin subunit alpha 3 [K06482]
ITGA4 (3676): integrin subunit alpha 4 [K06483]
ITGA5 (3678): integrin subunit alpha 5 [K06484]
ITGA7 (3679): integrin subunit alpha 7 [K06583]
ITGA9 (3680): integrin subunit alpha 9 [K06585]
ITGAV (3685): integrin subunit alpha V [K06487]
ITGB1 (3688): integrin subunit beta 1 [K05719]
ITGB3 (3690): integrin subunit beta 3 [K06493]
ITGB4 (3691): integrin subunit beta 4 [K06525]
ITGB5 (3693): integrin subunit beta 5 [K06588]
ITGB6 (3694): integrin subunit beta 6 [K06589]
ITGB7 (3695): integrin subunit beta 7 [K06590]
ITGB8 (3696): integrin subunit beta 8 [K06591]
JUN (3725): Jun proto-oncogene, AP-1 transcription factor subunit [K04448]
KDR (3791): kinase insert domain receptor [K05098; EC 2.7.10.1]
RHOA (387): ras homolog family member A [K04513]
LAMA2 (3908): laminin subunit alpha 2 [K05637]
LAMA3 (3909): laminin subunit alpha 3 [K06240]
LAMA4 (3910): laminin subunit alpha 4 [K06241]
LAMA5 (3911): laminin subunit alpha 5 [K06240]
LAMB1 (3912): laminin subunit beta 1 [K05636]
LAMB2 (3913): laminin subunit beta 2 [K06243]
LAMB3 (3914): laminin subunit beta 3 [K06244]
LAMC1 (3915): laminin subunit gamma 1 [K05635]
LAMC2 (3918): laminin subunit gamma 2 [K06246]
ARHGAP5 (394): Rho GTPase activating protein 5 [K13709]
SHC4 (399694): SHC adaptor protein 4 [K06279, K17449]
MET (4233): MET proto-oncogene, receptor tyrosine kinase [K05099; EC 2.7.10.1]
MYL2 (4633): myosin light chain 2 [K10351]
MYL5 (4636): myosin light chain 5 [K12753]
MYLK (4638): myosin light chain kinase [K00907; EC 2.7.11.18]
PPP1R12A (4659): protein phosphatase 1 regulatory subunit 12A [K06270]
PPP1R12B (4660): protein phosphatase 1 regulatory subunit 12B [K12329]
PAK1 (5058): p21 (RAC1) activated kinase 1 [K04409; EC 2.7.11.1]
PAK2 (5062): p21 (RAC1) activated kinase 2 [K04410; EC 2.7.11.1]
PAK3 (5063): p21 (RAC1) activated kinase 3 [K05733; EC 2.7.11.1]
PDGFA (5154): platelet derived growth factor subunit A [K04359]
PDGFB (5155): platelet derived growth factor subunit B [K04359, K17386]
PDGFRA (5156): platelet derived growth factor receptor alpha [K04363; EC 2.7.10.1]
PDGFRB (5159): platelet derived growth factor receptor beta [K05089; EC 2.7.10.1]
PDPK1 (5170): 3-phosphoinositide dependent protein kinase 1 [K06276; EC 2.7.11.1]
PGF (5228): placental growth factor [K16859]
PIK3CA (5290): phosphatidylinositol-4,5-bisphosphate 3-kinase catalytic subunit alpha [K00922; EC 2.7.1.153]
PIK3CB (5291): phosphatidylinositol-4,5-bisphosphate 3-kinase catalytic subunit beta [K00922; EC 2.7.1.153]
PIK3CD (5293): phosphatidylinositol-4,5-bisphosphate 3-kinase catalytic subunit delta [K00922; EC 2.7.1.153]
PIK3R1 (5295): phosphoinositide-3-kinase regulatory subunit 1 [K02649]
PIK3R2 (5296): phosphoinositide-3-kinase regulatory subunit 2 [K02649]
SHC3 (53358): SHC adaptor protein 3 [K06279, K17448]
PPP1R12C (54776): protein phosphatase 1 regulatory subunit 12C [K17457]
PPP1CA (5499): protein phosphatase 1 catalytic subunit alpha [K06269; EC 3.1.3.16]
PPP1CB (5500): protein phosphatase 1 catalytic subunit beta [K06269; EC 3.1.3.16]
PPP1CC (5501): protein phosphatase 1 catalytic subunit gamma [K06269; EC 3.1.3.16]
PARVA (55742): parvin alpha [K06275]
PRKCA (5578): protein kinase C alpha [K02677; EC 2.7.11.13]
PRKCB (5579): protein kinase C beta [K02677, K19662; EC 2.7.11.13, 2.7.11.13]
PRKCG (5582): protein kinase C gamma [K02677, K19663; EC 2.7.11.13, 2.7.11.13]
MAPK1 (5594): mitogen-activated protein kinase 1 [K04371; EC 2.7.11.24]
MAPK3 (5595): mitogen-activated protein kinase 3 [K04371; EC 2.7.11.24]
MAPK8 (5599): mitogen-activated protein kinase 8 [K04440; EC 2.7.11.24]
MAPK9 (5601): mitogen-activated protein kinase 9 [K04440; EC 2.7.11.24]
MAPK10 (5602): mitogen-activated protein kinase 10 [K04440; EC 2.7.11.24]
PDGFC (56034): platelet derived growth factor C [K05450]
MAP2K1 (5604): mitogen-activated protein kinase kinase 1 [K04368; EC 2.7.12.2]
RELN (5649): reelin [K06249; EC 3.4.21.-]
PAK6 (56924): p21 (RAC1) activated kinase 6 [K05735; EC 2.7.11.1]
PAK5 (57144): p21 (RAC1) activated kinase 5 [K05736; EC 2.7.11.1]
BAD (572): BCL2 associated agonist of cell death [K02158]
PTEN (5728): phosphatase and tensin homolog [K01110; EC 3.1.3.16, 3.1.3.48, 3.1.3.67]
PTK2 (5747): protein tyrosine kinase 2 [K05725; EC 2.7.10.2]
PXN (5829): paxillin [K05760]
MYL7 (58498): myosin light chain 7 [K12754]
RAC1 (5879): Rac family small GTPase 1 [K04392]
RAC2 (5880): Rac family small GTPase 2 [K07860]
RAC3 (5881): Rac family small GTPase 3 [K07861]
RAF1 (5894): Raf-1 proto-oncogene, serine/threonine kinase [K04366; EC 2.7.11.1]
RAP1A (5906): RAP1A, member of RAS oncogene family [K04353]
RAP1B (5908): RAP1B, member of RAS oncogene family [K07836]
RASGRF1 (5923): Ras protein specific guanine nucleotide releasing factor 1 [K04349]
CCND1 (595): cyclin D1 [K04503]
BCL2 (596): BCL2 apoptosis regulator [K02161]
ACTB (60): actin beta [K05692]
ROCK1 (6093): Rho associated coiled-coil containing protein kinase 1 [K04514; EC 2.7.11.39]
TNN (63923): tenascin N [K06252]
PARVG (64098): parvin gamma [K06275]
SHC1 (6464): SHC adaptor protein 1 [K06279]
SOS1 (6654): SOS Ras/Rac guanine nucleotide exchange factor 1 [K03099]
SOS2 (6655): SOS Ras/Rho guanine nucleotide exchange factor 2 [K03099]
SPP1 (6696): secreted phosphoprotein 1 [K06250]
SRC (6714): SRC proto-oncogene, non-receptor tyrosine kinase [K05704; EC 2.7.10.2]
BRAF (673): B-Raf proto-oncogene, serine/threonine kinase [K04365; EC 2.7.11.1]
THBS1 (7057): thrombospondin 1 [K16857]
THBS2 (7058): thrombospondin 2 [K04659]
THBS3 (7059): thrombospondin 3 [K04659]
THBS4 (7060): thrombospondin 4 [K04659]
TLN1 (7094): talin 1 [K06271]
ACTG1 (71): actin gamma 1 [K05692]
TNR (7143): tenascin R [K06252]
TNXB (7148): tenascin XB [K06252]
VASP (7408): vasodilator stimulated phosphoprotein [K06274]
VAV1 (7409): vav guanine nucleotide exchange factor 1 [K05730]
VAV2 (7410): vav guanine nucleotide exchange factor 2 [K05730]
VCL (7414): vinculin [K05700]
VEGFA (7422): vascular endothelial growth factor A [K05448]
VEGFB (7423): vascular endothelial growth factor B [K16858]
VEGFC (7424): vascular endothelial growth factor C [K05449]
VTN (7448): vitronectin [K06251]
VWF (7450): von Willebrand factor [K03900]
ZYX (7791): zyxin [K06273]
PDGFD (80310): platelet derived growth factor D [K05450]
ACTN4 (81): actinin alpha 4 [K05699]
CAPN2 (824): calpain 2 [K03853; EC 3.4.22.53]
TLN2 (83660): talin 2 [K06271]
PIP5K1A (8394): phosphatidylinositol-4-phosphate 5-kinase type 1 alpha [K00889; EC 2.7.1.68]
PIP5K1B (8395): phosphatidylinositol-4-phosphate 5-kinase type 1 beta [K00889; EC 2.7.1.68]
PIK3R3 (8503): phosphoinositide-3-kinase regulatory subunit 3 [K02649]
ITGA10 (8515): integrin subunit alpha 10 [K06586]
ITGA8 (8516): integrin subunit alpha 8 [K06584]
MYLK2 (85366): myosin light chain kinase 2 [K00907; EC 2.7.11.18]
CAV1 (857): caveolin 1 [K06278]
CAV2 (858): caveolin 2 [K12958]
CAV3 (859): caveolin 3 [K12959]
ACTN1 (87): actinin alpha 1 [K05699]
CCND2 (894): cyclin D2 [K10151]
CCND3 (896): cyclin D3 [K10152]
MYLK3 (91807): myosin light chain kinase 3 [K00907; EC 2.7.11.18]
MYL10 (93408): myosin light chain 10 [K12756]
ROCK2 (9475): Rho associated coiled-coil containing protein kinase 2 [K04514, K17388; EC 2.7.11.39, 2.7.11.39]
BCAR1 (9564): BCAR1 scaffold protein, Cas family member [K05726]
CDC42 (998): cell division cycle 42 [K04393]

[Compounds on the reference map, across all species]
1-Phosphatidyl-D-myo-inositol 4,5-bisphosphate; Phosphatidylinositol-3,4,5-trisphosphate

[Network elements]
ITGA/B-RhoGAP-RhoA signaling pathway (N00393): FN1 -> (ITGA+ITGB) -> SRC -> ARHGAP35 -| RHOA
ITGA/B-FAK-RAC signaling pathway (N01068): FN1 -> (ITGA+ITGB) -> (SRC,PTK2) -> (PXN,CRK+BCAR1) -> (DOCK1+ELMO1) -> RAC
ITGA/B-TALIN/VINCULIN signaling pathway (N01080): FN1 -> (ITGA+ITGB) -> (PTK2+PXN+ILK) -> (TLN+ACTN1/4+VCN) -> (ACTB,ACTG1)

[Drugs]
Becaplermin (USAN/INN); Cilengitide (USAN/INN); Lamifiban hydrochloride (USAN); Semaxanib (USAN/INN); Volociximab (USAN); Firategrast (USAN); Cixutumumab (USAN); Etaracizumab (USAN/INN); Foretinib (USAN/INN); Intetumumab (USAN/INN); Rilotumumab (USAN/INN); Dalotuzumab (USAN); Ganitumab (USAN/INN); Linsitinib (USAN/INN); Icrucumab (USAN/INN); Maraciclatide (USAN/INN); Onartuzumab (USAN/INN); Pegdinetanib (USAN/INN); Valategrast hydrochloride (USAN); Robatumumab (USAN/INN); Ficlatuzumab (USAN); Tivantinib (JAN/USAN/INN); Tivozanib hydrochloride (USAN); Telisotuzumab (USAN); Telisotuzumab vedotin (USAN); Amivantamab (USAN/INN); Fruquintinib (JAN/USAN); Oremepermin alfa (USAN/INN); Sozinibercept (USAN/INN); Bexotegrast (USAN/INN); Sigvotatug (USAN/INN); Trosunilimab (USAN/INN); Amivantamab (genetical recombination) and vorhyaluronidase alfa (genetical recombination); Narmafotinib (USAN/INN); Narmafotinib tartrate (USAN)

[Related pathways]
MAPK signaling pathway; Cytokine-cytokine receptor interaction; Phosphatidylinositol signaling system; Cell cycle; PI3K-Akt signaling pathway; Wnt signaling pathway; ECM-receptor interaction; Regulation of actin cytoskeleton

[References]
Berman AE et al. Integrins: structure and signaling. Biochemistry (Mosc) 68:1284-99 (2003) doi:10.1023/b:biry.0000011649.03634.74
Lee JW and Juliano R. Mitogenic signal transduction by integrin- and growth factor receptor-mediated pathways. Mol Cells 17:188-202 (2004)
Danen EH and Yamada KM. Fibronectin, integrins, and growth control. J Cell Physiol 189:1-13 (2001) doi:10.1002/jcp.1137
Guo W and Giancotti FG. Integrin signalling during tumour progression. Nat Rev Mol Cell Biol 5:816-26 (2004) doi:10.1038/nrm1490
Petit V and Thiery JP. Focal adhesions: structure and dynamics. Biol Cell 92:477-94 (2000) doi:10.1016/S0248-4900(00)01101-1
Stupack DG and Cheresh DA. Get a ligand, get a life: integrins, signaling and cell survival. J Cell Sci 115:3729-38 (2002) doi:10.1242/jcs.00071
Parsons JT. Focal adhesion kinase: the first ten years. J Cell Sci 116:1409-16 (2003) doi:10.1242/jcs.00373
Mitra SK et al. Focal adhesion kinase: in command and control of cell motility. Nat Rev Mol Cell Biol 6:56-68 (2005) doi:10.1038/nrm1549
Comoglio PM et al. Interactions between growth factor receptors and adhesion molecules: breaking the rules. Curr Opin Cell Biol 15:565-71 (2003) doi:10.1016/S0955-0674(03)00096-6
Schlaepfer DD and Mitra SK. Multiple connections link FAK to cell motility and invasion. Curr Opin Genet Dev 14:92-101 (2004) doi:10.1016/j.gde.2003.12.002
Burridge K and Wennerberg K. Rho and Rac take center stage. Cell 116:167-79 (2004) doi:10.1016/S0092-8674(04)00003-0
Schmitz AA et al. Rho GTPases: signaling, migration, and invasion. Exp Cell Res 261:1-12 (2000) doi:10.1006/excr.2000.5049
Vanhaesebroeck B and Alessi DR. The PI3K-PDK1 connection: more than just a road to PKB. Biochem J 346 Pt 3:561-76 (2000) doi:10.1042/bj3460561
Nicholson KM and Anderson NG. The protein kinase B/Akt signalling pathway in human malignancy. Cell Signal 14:381-95 (2002) doi:10.1016/S0898-6568(01)00271-6
Oloumi A et al. Regulation of E-cadherin expression and beta-catenin/Tcf transcriptional activity by the integrin-linked kinase. Biochim Biophys Acta 1691:1-15 (2004) doi:10.1016/j.bbamcr.2003.12.002
Turner CE. Paxillin and focal adhesion signalling. Nat Cell Biol 2:E231-6 (2000) doi:10.1038/35046659
Hlobilkova A et al. The mechanism of action of the tumour suppressor gene PTEN. Biomed Pap Med Fac Univ Palacky Olomouc Czech Repub 147:19-25 (2003)
